SWI/SNF ATP-dependent chromatin remodeling complex, ACTL6A-ARID1A-SMARCA4 variant
Organism: Mus musculus
Complex Portal accession: CPX-1233
Also called: mammalian SWI/SNF complex; BAF ATP-dependent chromatin remodeling complex; SWI/SNF ATP-dependent chromatin remodelling complex; SWI/SNF complex; SWItch/Sucrose Non-Fermentable complex; BAF complex; BRG1-associated factors complex; BRM-associated factors complex; mSWI/SNF complex; SWI/SNF-A complex

An ATP-dependent chromatin remodeling complex which is recruited to tissue- and lineage-specific promoters and enhancers of target genes and then alters chromatin structure. The precise process is undefined but the complex appears to reduce the superhelicity of the promoter region DNA around nucleosomes and may produce short DNA loops that are detached from the the nucleosomes, enabling access to the promoter region for a range of transcription factors and the pre-initiation complex (PIC). The complex also plays a role in double-strand break and nucleotide excision repair mechanisms and in the decatenation of newly replicated sister chromatids, a requirement for proper chromosome segregation during mitosis. Also targeted to chromatin by phosphatidylinositol-4,5-bisphosphate which promotes the complex binding to actin filaments. The complex additionally interacts with a range of nuclear receptors and the vitamin D receptor (Vdr, P48281) via Smarcd subunits. Regulates cell differentiation in several lineages, such as T cells and myocytes, and specific variants exist in embryonic stem cells (esBAF) and neuronal progenitor cells (npBAF). Acts as transcriptional repressor of neuronal genes in non-neuronal cells by interacting with the REST repressor complex and histone deacetylases (HDACs). In this variant of the complex transcriptional repression is probably driven by the presence of the Arid1a subunit. The SWI/SNF complexes have been reported as consisting of 8 to 14 subunits. It is likely that the two ATPases, Smarca2/Brm (CPX-1232) and Smarca4/Brg1 (this complex) do not co-occur in the same complex. Smarcd1 (Baf60a) and Smarcd2 (Baf60b) also may not co-occur. The following proteins may be associated with SWI/SNF (BAF) complex variants, with one or more from each family present in any given complex: Dpf2/Baf45d (Q61103), Brd9 (Q3UQU0), Ss18 (Q62280), Bcl11a (Q9QYE3), Bcl11b (Q99PV8), Bcl7a (Q9CXE2), Bcl7b (Q921K9), Bcl7c (O08664). Mutations in several subunits affect tissue and developmental processes such as nervous system and cardiac development and maintenance of pluripotency resulting in tumorigenesis or the development of intellectual disorders.

Properties: MW approximately 2 MDa. May contain 2 instances of each subunit as calculated total MW for all subunits is approximately 1 MDa. While the complex is recruited to chromatin by lineage-specific transcription factors it also binds directly to the DNA via several of its subunits, such as Arid1a, Smarcb1 and Smarce1. Smarce1 also has DNA binding-bending activity.

Gene Ontology: regulation of G1/S transition of mitotic cell cycle (GO:2000045); positive regulation of double-strand break repair (GO:2000781); regulation of nucleotide-excision repair (GO:2000819); SWI/SNF complex (GO:0016514); chromatin remodeling (GO:0006338); double-stranded DNA binding (GO:0003690); ATPase activity (GO:0016887); chromatin (GO:0000785); regulation of mitotic metaphase/anaphase transition (GO:0030071); ATP binding (GO:0005524); DNA binding, bending (GO:0008301); phosphatidylinositol-4,5-bisphosphate binding (GO:0005546); positive regulation of cell differentiation (GO:0045597); positive regulation of T cell differentiation (GO:0045582); regulation of transcription from RNA polymerase II promoter (GO:0006357); regulation of G0 to G1 transition (GO:0070316); positive regulation of myoblast differentiation (GO:0045663); ATPase-dependent chromatin remodeler activity (GO:0140658)

Components:
- Arid1a (AT-rich interactive domain-containing protein 1A, UniProt A2BH40)
- Smarce1 (SWI/SNF-related matrix-associated actin-dependent regulator of chromatin subfamily E member 1, UniProt O54941)
- Actb (Actin, cytoplasmic 1, UniProt P60710)
- Smarcc1 (SWI/SNF complex subunit SMARCC1, UniProt P97496)
- Smarca4 (SWI/SNF-related matrix-associated actin-dependent regulator of chromatin subfamily A member 4, UniProt Q3TKT4)
- Smarcd1 (SWI/SNF-related matrix-associated actin-dependent regulator of chromatin subfamily D member 1, UniProt Q61466)
- Smarcd3 (SWI/SNF-related matrix-associated actin-dependent regulator of chromatin subfamily D member 3, UniProt Q6P9Z1)
- Smarcc2 (SWI/SNF complex subunit SMARCC2, UniProt Q6PDG5)
- Smarcd2 (SWI/SNF-related matrix-associated actin-dependent regulator of chromatin subfamily D member 2, UniProt Q99JR8)
- Smarcb1 (SWI/SNF-related matrix-associated actin-dependent regulator of chromatin subfamily B member 1, UniProt Q9Z0H3)
- Actl6a (Actin-like protein 6A, UniProt Q9Z2N8)

EC: 3.6.4
Evidence: biological system reconstruction evidence based on inference from background scientific knowledge used in manual assertion (ECO:0005547)
References: PMID 11790558, PMID 18809673, PMID 23644491, PMID 11073988, PMID 9843504, PMID 28408647, PMID 10884406, PMID 9845365, PMID 12620226